Salivary gland cell senescence in Sjögren’s syndrome: current research and novel therapeutic directions
Salivary gland cell senescence in Sjögren’s syndrome: current research and novel therapeutic directions. Xiaoyu Tang, et al. Immun Ageing. 2025;22(NA). PMC12577332, F1

Mechanisms and Drugs of Salivary Gland Cell Senescence in Sjögren’s Syndrome Mitochondria-derived reactive ROS impair SG function through four primary pathways: oxidizing DNA bases, damaging proteins, inducing mitochondrial self-damage, and activating pro-inflammatory and pro-senescence signaling pathways. The activation of inflammatory signaling pathways further triggers the DDR, accelerating telomere attrition. Telomere shortening, in turn, activates DDR. Although the upregulation of ATM attempts to repair telomere damage, under chronic inflammatory stress, it instead exacerbates cell cycle arrest, ultimately leading to cellular senescence. Cellular senescence and the SASP form a vicious, self-perpetuating cycle. Under high lactate conditions, mtDNA damage and leakage occur, activating the cGAS-STING pathway and driving inflammation. Additionally, autoreactive immune cells and autoantibodies contribute to the initiation and progression of SG cell senescence. Nanozymes, melatonin, Cordycepin, and MSCs exert anti-aging effects primarily through combating oxidative stress. Rapamycin inhibits senescence by suppressing the SASP. Metformin inhibits the SASP via suppression of the IKK/NF-κB pathway. Dasatinib, Quercetin, and Navitoclax act directly as senolytics (inducing apoptosis of senescent cells). SS: Sjögren’s syndrome; G: Guanine; 8-oxoG:8-oxo guanine; DDR: DNA Damage Response; SASP: Senescence-Associated Secretory Phenotype; SG: salivary gland; mtDNA: mitochondrial DNA; MSCs: Mesenchymal Stem Cells, (-): suppression

Text mining of the figure suggests these Homo sapiens genes: AQP5, ATM, H2AX, SHH, TET2, MSC, MTOR, SSB
